EC 3.4.21.B12: prostase (BRENDA) (part 2 of 2)
Reaction: proteolysis of polypeptides

Expression:
- up-regulated (kallikrein expression is upregulated in prostate cancer cells); Homo sapiens [Avgeris 2011]

Localisation:
- enzyme contains an amino-terminal pre-propeptide sequence, indicating a potential secretory function; Homo sapiens [Nelson 1999]
- cytoplasm; Homo sapiens [Davidson 2007, Mukai 2015, Yang 2017]
- cytosol; Sus scrofa, Homo sapiens [Simmer 1998, Ryu 2002, Klokk 2007]
- extracellular; Homo sapiens [Obiezu 2005]
- nucleus; Homo sapiens [Xi 2004, Davidson 2007, Mukai 2015]
- nucleus (is predominantely nuclear in normal prostate epithelial cells); Homo sapiens [Klokk 2007]

Source tissue:
- conceptus tissue, KLK4 expression is greatest on day 10 with expression declining after day 14 of gestation; Sus scrofa [Fernando 2006]
- enzyme expression is restricted to developimg teeth; Sus scrofa [Simmer 1998]
- enzyme shows a prostate-restricted expression; Homo sapiens [Nelson 1999]
- no expression in stomach, heart, spleen, placenta, liver, pancrease, kidney, skeletal muscle, small intestine; Homo sapiens [Yousef 1999]
- adrenal gland (high expression level); Homo sapiens [Yousef 1999]
- bone marrow (low expression level); Homo sapiens [Yousef 1999]
- brain (low expression level, not in fetal brain); Homo sapiens [Yousef 1999]
- breast; Homo sapiens [Yousef 1999]
- breast carcinoma cell (downregulated expression in efussions compared to solid tumors, higher expression as compared to malignant mesothelioma); Homo sapiens [Davidson 2007]
- BT-474 cell; Homo sapiens [Yousef 1999]
- BT-474 cell (breast carcinoma cell line, enzyme is upregulated by progetsins and androgens); Homo sapiens [Yousef 2001]
- CAL-27 cell; Homo sapiens [Papagerakis 2015]
- cell culture (breast carcinoma cell line); Homo sapiens [Yousef 2001]
- cerebellum (low expression level); Homo sapiens [Yousef 1999]
- colon (medium expression level); Homo sapiens [Yousef 1999]
- dental pulp; Sus scrofa [Simmer 1998]
- enamel; Homo sapiens [Wright 2006]
- enamel (from the hard enamel of developing pig teeth); Sus scrofa [Yamakoshi 2006]
- enamel (transition-stage developing matrix); Sus scrofa [Simmer 1998, Ryu 2002]
- endometrial cell line (KLK4 endometrial mRNA expression is greatest on days 0, 5, and 10 when compared with days 12, 15, and 17 of the estrous cycle and greater in cyclic compared with pregnant gilts); Sus scrofa [Fernando 2006]
- epithelium (epithelial ovarian carcinoma cells); Homo sapiens [Davidson 2005]
- epithelium (of enamel organ); Sus scrofa [Simmer 1998]
- glandular epithelium (co-expression of KLK4 and PAR-2); Homo sapiens [Ramsay 2008]
- heart; Homo sapiens [Westermann 2008]
- HeLa cell; Homo sapiens [Swedberg 2018]
- LNCaP cell; Homo sapiens [Klokk 2007, Wang 2010]
- LNCaP cell (KLK4 mRNA and protein is increased following treatment with conditioned media from SaOs-2 cells); Homo sapiens [Gao 2007]
- LNCaP cell (prostate carcinoma cell line, enzyme is upregulated by androgens); Homo sapiens [Yousef 2001]
- lung (low expression level); Homo sapiens [Yousef 1999]
- mammary gland (medium expression level); Homo sapiens [Yousef 1999]
- mandibular incisor; Mus musculus [Hu 2000]
- mesothelioma cell (mesothelioma cell of both peritoneal and pleural origin express K4, with downregulated expression in efussions compared to solid tumors); Homo sapiens [Davidson 2007]
- myocardium; Homo sapiens [Westermann 2008]
- oral squamous cell carcinoma cell (KLK4 is differentially expressed in oral carcinomas. OSCC cell lines with high invasive and metastatic potential have the highest levels of KLK4 expression); Homo sapiens [Papagerakis 2015]
- osteoblast (of prostate cancer bone metastases); Homo sapiens [Gao 2007]
- ovarian carcinoma cell (gene overexpression); Homo sapiens [Yousef 2001]
- ovary (epithelial ovarian carcinoma cells); Homo sapiens [Davidson 2005]
- ovary cancer cell; Homo sapiens [Prezas 2006, Debela 2006b]
- ovary cancer cell (abundance of K4 comparable to that in breast carcinoma, higher expression as compared to malignant mesothelioma); Homo sapiens [Davidson 2007]
- PC-3 cell; Homo sapiens [Fuhrman-Luck 2016]
- PC-3 cell (KLK4 induces loss of PAR-2 from the cell surface and receptor internalisation); Homo sapiens [Ramsay 2008]
- PC-3 cell (KLK4 mRNA and protein is increased following treatment with conditioned media from SaOs-2 cells); Homo sapiens [Gao 2007]
- prostate; Homo sapiens [Yousef 1999, Stephenson 1999]
- prostate (high expression level); Homo sapiens [Yousef 1999]
- prostate (restricted expression in hormonally responsive normal and neoplastic epithelial tissue, but not in prostate stromal constituents); Homo sapiens [Nelson 1999]
- prostate (specific); Homo sapiens [Takayama 2001]
- prostate cancer cell; Homo sapiens [Debela 2006b, Avgeris 2011, Lisle 2015]
- prostate cancer cell (KLK4 is produced exclusively by the epithelial cancer cells); Homo sapiens [Wang 2010]
- prostate cancer cell (enzyme expression is regulated by estrogen and progesterone in prostate cancer cells and overexpressed in prostate cancer); Homo sapiens [Xi 2004]
- prostate cancer cell (expression of human kallikrein 1-related peptidase 4 in prostate cancer patients with bone metastasis or advanced stage, immunohistochemic analysis of 62 prostate cancer samples); Homo sapiens [Mukai 2015]
- prostate cancer cell (of prostate cancer bone metastases); Homo sapiens [Gao 2007]
- prostate cancer cell line (co-expression of agonist and PAR-2 in primary prostate cancer (benign glands of benign prostatic hyperplasia, prostatic intraepithelial neoplasia and cancer) and prostate cancer bone metastasis); Homo sapiens [Ramsay 2008]
- prostate cell line (KLK4 protein is significantly overexpressed in malignant prostate compared with normal prostate. No significant differences in expression levels among well or poorly differentiated tumors); Homo sapiens [Klokk 2007]
- prostate gland; Homo sapiens [Debela 2006a, Debela 2006b, Wang 2010, Avgeris 2011]
- prostate gland (healthy prostate, highest amount of enzyme); Homo sapiens [Obiezu 2005]
- prostate gland (predominant expression in basal cells of prostate gland); Homo sapiens [Xi 2004]
- prostate gland (very low enzyme levels in healthy tissue); Homo sapiens [Mukai 2015]
- salivary gland (low expression level); Homo sapiens [Yousef 1999]
- SAOS-2 cell (KLK4 mRNA and protein is not significantly changed in SaOs2 cells treated with conditioned media from either PC-3 cells or LNCaP cells. KLK4 mRNA is clearly increased following direct co-culture of SaOs2 cells with either PC-3 orLNCaP cells); Homo sapiens [Gao 2007]
- semen (seminal plasma, varying amounts of enzyme); Homo sapiens [Obiezu 2005]
- spinal cord (medium expression level); Homo sapiens [Yousef 1999]
- testis (high expression level); Homo sapiens [Yousef 1999]
- thymus (low expression level); Homo sapiens [Yousef 1999]
- thyroid gland (high expression level); Homo sapiens [Yousef 1999]
- tooth; Homo sapiens, Mus musculus, Sus scrofa [Hu 2000, Ryu 2002, Debela 2006a, Yamakoshi 2006]
- tooth (two proteases are secreted into the enamel matrix of developing teeth. The early protease is enamelysin (MMP-20). The late protease is kallikrein 4. Kallikrein 4 is secreted by transition and maturation stage ameloblasts); Homo sapiens [Lu 2008]
- tooth bud (unerupted, incisor); Sus scrofa [Simmer 1998]
- trachea (low expression level); Homo sapiens [Yousef 1999]
- urine (varying amounts of enzyme); Homo sapiens [Obiezu 2005]
- uterus (expression of KLK4 is more intense in the stroma and uterine epithelium from days 0 to 10 of the estrous cycle); Sus scrofa [Fernando 2006]
- uterus (high expression level); Homo sapiens [Yousef 1999]
- WPMY-1 cell; Homo sapiens [Wang 2010]

Post-translational modification:
- glycoprotein (2 N-glycosylated forms of different MW: 34 kDa and 37 kDa); Sus scrofa [Ryu 2002]
- glycoprotein (3 potential N-linked glycosylation sites: N134, N169, and N214 of the nucleotide sequence); Sus scrofa [Simmer 1998]
- glycoprotein (deglycosylation abolishes enzyme activity); Sus scrofa [Ryu 2002]
- glycoprotein (one glycosylation site); Homo sapiens [Debela 2008]
- proteolytic modification (KLK4 is secreted as an inactive zymogen, pro-KLK4); Homo sapiens [Tye 2009]
- proteolytic modification (no activation of recombinant zymogen by native KLK4 enzyme in vitro); Sus scrofa [Ryu 2002]
- proteolytic modification (recombinant chimeric enzyme with exchange of the pro-piece of the zymogen for that of prostate-specific antigen PSA to create an activation site suceptible for trypsin-type proteases proteolytically activates itself); Homo sapiens [Takayama 2001]
- proteolytic modification (recombinant zymogen can be activated in vitro by thermolysin and by recombinant pig enamelysin); Sus scrofa [Ryu 2002]
- proteolytic modification (the enzyme performs proteolytic autoactivation); Homo sapiens [Lisle 2015]

Variants:
- KLK-4 mutant (g.2142G>A), enamel is of normal thickness but opaque throughout its width compared with normal enamel. Enamel has a normal prismatic structure and generally a well-organized and discernable crystallite composition. In some areas, globular structures are present where crystallites are not discernable or appear to have an altered morphology. The KLK-4 mutant enamel has an increased protein content compared with normal enamel; Homo sapiens [Wright 2006]
- naturally occuring gene mutation G214A results in a truncated enzyme that lacks residue S207 of the catalytic triad. Mutation affects tooth enamel formation causing the enamel crystallites to grow incompletely in thickness or width but to normal length, i.e. autosomal recessive hypomaturation amelogenesis imperfecta; Homo sapiens [Hart 2004]
- E77A (the mutation completely abolishes the inhibitory effect of Zn2+ for hK4); Homo sapiens [Debela 2006b]
- E77A (zinc-independent); Homo sapiens [Debela 2006b]
- H25A (the mutation completely abolishes the inhibitory effect of Zn2+ for hK4); Homo sapiens [Debela 2006b]
- H25A (zinc-independent); Homo sapiens [Debela 2006b]

Subunits:
- enzyme forms complexes with alpha1-antitrypsin, alpha2-antiplasmin and alpha2-macroglobulin; Homo sapiens [Obiezu 2006]
- x * 21000, self-activated recombinant, chimeric enzyme, SDS-PAGE; Homo sapiens [Takayama 2001]
- x * 24100-34000, SDS-PAGE and amino acid sequence determination; Sus scrofa [Simmer 1998]
- x * 28000, deglycosylated enzyme, SDS-PAGE; Sus scrofa [Ryu 2002]
- x * 30000, glycosylated form, x * 25000, deglycosylated form, SDS-PAGE; Homo sapiens [Obiezu 2006]
- x * 34000-37000, glycosylated enzyme, 2 glycosylation forms, SDS-PAGE; Sus scrofa [Ryu 2002]
- monomer (1 * 25000, SDS-PAGE, 1 * 23997, MALDI-TOF mass spectrometry); Homo sapiens [Debela 2006b]

Molecular weight:
- 21000 Da (x * 21000, self-activated recombinant, chimeric enzyme, SDS-PAGE); Homo sapiens [Takayama 2001]
- 23997 Da (1 * 25000, SDS-PAGE, 1 * 23997, MALDI-TOF mass spectrometry); Homo sapiens [Debela 2006b]
- 24000 Da (MALDI-TOF mass spectrometry); Homo sapiens [Debela 2006b]
- 25000 Da (SDS-PAGE); Homo sapiens [Debela 2006b]
- 25000 Da (x * 30000, glycosylated form, x * 25000, deglycosylated form, SDS-PAGE); Homo sapiens [Obiezu 2006]
- 28000 Da (x * 28000, deglycosylated enzyme, SDS-PAGE); Sus scrofa [Ryu 2002]
- 30000 Da (x * 30000, glycosylated form, x * 25000, deglycosylated form, SDS-PAGE); Homo sapiens [Obiezu 2006]
- 34000 Da (active K4, Western blot analysis); Homo sapiens [Gao 2007]
- 40000 Da (pro-K4, Western blot analysis); Homo sapiens [Gao 2007]
- 700000 Da (gel filtration, aggregate of four octamers); Homo sapiens [Debela 2006b]

pH optimum:
- 6 (assay at, substrate 20 kDa amelogenin); Sus scrofa [Simmer 1998]
- 7.2 (assay at); Sus scrofa [Ryu 2002]
- 7.5; Homo sapiens [Takayama 2001]
- 7.5 (assay at, substrate gelatin); Sus scrofa [Simmer 1998]
- 8; Homo sapiens [Obiezu 2006]
- 8.5; Homo sapiens [Lisle 2015]

pH range:
- 5-10.3 (7% of maximal activity at ph 5.0, 32% at pH 5.5, and 40% at pH 10.3); Homo sapiens [Takayama 2001]

Temperature optimum:
- 37 °C (assay at); Sus scrofa, Homo sapiens [Simmer 1998, Takayama 2001, Ryu 2002]

pI:
- 6; Sus scrofa [Simmer 1998]

Storage:
- -80°C, phosphate buffer, pH 7.4; Homo sapiens [Ramsay 2008]

Crystal structure:
- by vapor diffusion in hanging drops. K4 crystallised in the presence of 10 mM Ni2+ reveals tetragonal space group P4. In the presence of Zn2+ it reveals tetragonal space group P41212. In the presence of 10 mM Co2+ it reveals monoclinic space group P21. The three different K4 crystal forms with bound Ni2+, Zn2, and Co2+ contain two, four and 16 crystallographically independent K4 molecules per asymmetric unit, respectively. K4 possesses an unusual 99-loop that creates a groove-like acidic S2 subsite; Homo sapiens [Debela 2006b]
- hanging drop vapour diffusion method using 20% PEG-MME 2000, 100 mM Tris (pH 8.5) and 10 mM NiCl2, or 100 mM HEPES (pH 6.5) and 100 mM NaCl with 1.6 M ammonium sulfate, or with 10 mM CoCl2, 100 mM Mes buffer (pH 6.0) and 1.6 M ammonium sulfate; Homo sapiens [Debela 2006b]

Cloning:
- adenovirus-mediated ectopic expression of KLK4 in PC-3 cells and DU145 cells; Homo sapiens [Klokk 2007]
- construction of a chimeric enzyme with exchange of the pro-piece of the zymogen for that of prostate-specific antigen PSA to create an activation site suceptible for trypsin-type proteases, expression in Escherichia coli strain BL21(DE3); Homo sapiens [Takayama 2001]
- DNA and amino acid sequence determination and analysis; Sus scrofa [Simmer 1998]
- DNA sequence determination and analysis, chromosome mapping and genomic organization; Homo sapiens [Yousef 1999, Stephenson 1999, Nelson 1999]
- DNA sequence determination and analysis, chromosome mapping and genomic organization, promotor analysis; Homo sapiens, Mus musculus [Hu 2000]
- expressed in Escherichia coli; Homo sapiens [Debela 2006b]
- expressed in Escherichia coli M15(pREP4) cells and in insect cells (nur hk5); Homo sapiens [Debela 2006a]
- expressed in Rattus norvegicus and Mus musculus; Homo sapiens [Westermann 2008]
- expression in Escherichia coli strain AD 494 (DE3) with and without the pro-peptide; Sus scrofa [Ryu 2002]
- expression in Spodoptera frugiperda SF9 cells via transfection with baculovirus; Sus scrofa [Ryu 2002]
- expression of inactive zymogen in human 293 kidney cells; Sus scrofa [Ryu 2002]
- gene KLK4, coupling of the coding sequence of mature enzyme to the pro-domain of prostate specific antigen at the 5' end, and V5 and poly-histidine encoding sequences at the 3' end in plasmid pIBm recombinant expression as inactive zymogen in Spodoptera frugiperda insect cell line Sf9; Homo sapiens [Lisle 2015]
- into the BamH/HindIII restriction sites of the pQE30 vector and expressed in Escherichia coli M15[pREP4] cells; Homo sapiens [Debela 2006b]
- KLK4, 5, 6, and 7 full-length cDNA cloned into vector pRc/RSV. OV-MZ-6 ovarian cancer cells stably co-transfected with plasmids expressing K4-7. These OVKLK4+5+6+7 cells inoculated into the peritoneal cavity of nude mice; Homo sapiens [Prezas 2006]
- KLK4-pIB/V5-His construct expressed in Sf9 cells. PC-3 cell stimulated with KLK4; Homo sapiens [Ramsay 2008]
- overexpression of KLK4 in PC-3 cells; Homo sapiens [Gao 2007]

Purification:
- affinity purified; Sus scrofa [Yamakoshi 2006]
- by Ni-NTA chromatography; Homo sapiens [Debela 2006b]
- native enzyme from developing teeth; Sus scrofa [Ryu 2002]
- nickel-nitrilotriacetic acid-Sepharose column chromatography; Homo sapiens [Debela 2006b]
- nickel-nitrilotriacetic acid-Sepharose column chromatography and benzamidine-Sepharose column chromatography; Homo sapiens [Debela 2006a]
- on Ni-NTA resin; Homo sapiens [Ramsay 2008]
- recombinant chimeric enzyme after isolation from inclusion bodies and refolding; Homo sapiens [Takayama 2001]
- recombinant enzyme from 293 kidney cells; Sus scrofa [Ryu 2002]

Renaturation:
- isolation from inclusion bodies after recombinant expression in Escherichia coli, refolding with self-activation during the process; Homo sapiens [Takayama 2001]

Application:
- analysis (enzyme-specific sandwich-type immunoassay using a monoclonal antibody, detection limit is 0.02 microgram per liter, and less than 0.1% cross-reactivity with other human kallikreins); Homo sapiens [Obiezu 2005]
- diagnostics (four-kallikrein panel is a prostate screening test. An important proportion number of men presenting for biopsy falls outside the diagnostic grey zone, having a positive digital rectal exam or prostate-specific antigen 10-25 ng/ml. The four kallikrein panel has good discrimination in these men, and use of the panel reduces biopsy rates in this group of men by over 20%. The use of the panel in men with positive digital rectal exam or prostate-specific antigen 10-25 is justified); Homo sapiens [Vickers 2017]
- diagnostics (the enzyme is a biomarker in triple-negative breast cancer); Homo sapiens [Yang 2017]
- medicine (K4 is not only expressed in prostate cancer cells, but also osteoblasts, in bone metastases. Thus, K4 may have proteolytic roles as a potential mediator of cellular interactions between prostate cancer and bone cells. Complex interactions may occur between prostate cancer and bone cells in the metastatic environment. Co-culture models are a crucial tool in evaluating cellular interactions); Homo sapiens [Gao 2007]
- medicine (KLK-4 proteinase is essential for the final crystallite growth of enamel but is not critical for crystallite orientation, prism formation or enamel thickness); Homo sapiens [Wright 2006]
- medicine (KLK4 can serve as a potential therapeutic target in patients with oral cancer. Inhibition of KLK4 expression results in diminished invasive potential in OSCC cell lines); Homo sapiens [Papagerakis 2015]
- medicine (KLK4 initiates Ca2+ mobilization via PAR-1 and PAR-2 but not via PAR-4. KLK4 has greater efficacy for initiating Ca2+ signalling via PAR-2 than PAR-1. Signals induced by KLK4 via PARs may be important in prostate cancer); Homo sapiens [Ramsay 2008]
- medicine (KLK4 is a proliferative factor with effects on cell cycle-related gene expression. It may have an important role in prostate cancer development and progression); Homo sapiens [Klokk 2007]
- medicine (enzyme might be useful as diagnostic marker in ovarian cancer); Homo sapiens [Yousef 2001]
- medicine (expression of the various tissue kallikreins like KLK4 in the endometrium and conceptus during the estrous cycle and early pregnancy in the pig can serve in the activation of growth factors and tissue remodeling during the establishment of pregnancy); Sus scrofa [Fernando 2006]
- medicine (kallikrein 4 quantification serves as an independent biomarker for the discrimination between the malignant and the benign nature of prostate tumors); Homo sapiens [Avgeris 2011]
- medicine (naturally occuring gene mutation G214A results in a truncated enzyme that lacks residue S207 of the catalytic triad. Mutation affects tooth enamel formation causing the enamel crystallites to grow incompletely in thickness or width but to normal length, i.e. autosomal recessive hypomaturation amelogenesis imperfecta); Homo sapiens [Hart 2004]
- medicine (no significant differences in enzyme protein content between healthy prostate tissue and malignant or benign prostate); Homo sapiens [Obiezu 2005]
- medicine (patients with epithelial ovarian carcinoma, carcinoma cells expressed enzyme in 80% of effusions and 82% of solid tumors, levels are highest in effusions. Enzyme expression does not predict survival); Homo sapiens [Davidson 2005]
- medicine (tumor-associated overexpression of tissue kallikreins contributes to ovarian cancer progression. OV-MZ-6 ovarian cancer cells simultaneously expressing K4-7 display similar proliferative capacity as the vector-transfected control cells, but show significantly increased invasive behavior. Simultaneous expression of K4-7 in OV-MZ-6 cells and inoculated into the peritoneum of nude mice, results in a remarkable 92% mean increase in tumor burden compared to control cell line); Homo sapiens [Prezas 2006]

Names used:
- PRSS17 is not a member of the kallikrein gene family of serine proteases but has originated prior to the divergence of the kallikrein and trypsin families of proteases; Homo sapiens, Mus musculus [Hu 2000]
- EM serine proteinase 1; Homo sapiens [Debela 2008]
- EMSP1; Homo sapiens, Sus scrofa, Mus musculus [Yousef 2001, Simmer 1998, Hu 2000]
- enamel matrix serine protease 1; Homo sapiens [Debela 2006a]
- HK4; Homo sapiens [Debela 2006b, Gao 2007]
- HK4 (displays a trypsin-like specificity with strong preference for P1-Arg); Homo sapiens [Debela 2006a]
- K4; Homo sapiens [Yousef 2001, Takayama 2001, Debela 2006b, Davidson 2007]
- kallikrein 1-related peptidase 4; Homo sapiens [Mukai 2015]
- kallikrein 4; Homo sapiens, Sus scrofa [Debela 2006b, Fernando 2006, Klokk 2007, Davidson 2007, Yamakoshi 2006, Gao 2007, Perez 2017]
- kallikrein-4; Homo sapiens [Tye 2009, Lisle 2015]
- kallikrein-4 proteinase; Homo sapiens [Wright 2006]
- kallikrein-like protein 1; Homo sapiens [Debela 2008]
- kallikrein-related peptidase; Homo sapiens [Ramsay 2008]
- kallikrein-related peptidase 4; Homo sapiens [Avgeris 2011, Swedberg 2018, Fuhrman-Luck 2016]
- kallikrein-related peptidase-4; Homo sapiens [Wang 2010, Papagerakis 2015]
- KLK (part of the kallikrein-kinin system KKS); Homo sapiens [Westermann 2008]
- KLK-4 proteinase; Homo sapiens [Wright 2006]
- KLK-L1; Homo sapiens [Debela 2006a, Debela 2006b]
- KLK4; Homo sapiens, Sus scrofa [Prezas 2006, Debela 2006b, Klokk 2007, Yamakoshi 2006, Ramsay 2008, Gao 2007, Debela 2008, Tye 2009, Wang 2010, Avgeris 2011, Lisle 2015, Mukai 2015, Swedberg 2018, Papagerakis 2015, Perez 2017, Yang 2017, Fuhrman-Luck 2016]
- peptidase S01.251; Homo sapiens [Debela 2006b]
- prostase; Homo sapiens [Debela 2006a]
- prostate cancer serine protease; Homo sapiens [Lisle 2015]
- PRSS17; Homo sapiens, Mus musculus [Yousef 2001, Hu 2000, Debela 2006b]
- serine protease 1; Sus scrofa [Simmer 1998]
- serine protease 17; Homo sapiens, Mus musculus [Hu 2000, Debela 2008]
- tissue kallikrein-related peptidase 4; Homo sapiens [Yang 2017]

References:
[Yousef 2001] Yousef, G.M.; Diamandis, E.P. The new human tissue kallikrein gene family: structure, function, and association to disease (2001), Endocr. Rev., 22, 184-204.
[Simmer 1998] Simmer, J.P.; Fukae, M.; Tanabe, T.; Yamakoshi, Y.; Uchida, T.; Xue, J.; Margolis, H.C.; Shimizu, M.; DeHart, B.C.; Hu, J.C.C.; Bartlett, J.D. Purification, characterization, and cloning of enamel matrix serine proteinase 1 (1998), J. Dent. Res., 77, 377-386.
[Yousef 1999] Yousef, G.M.; Obiezu, C.V.; Luo, L.Y.; Black, M.H.; Diamandis, E.P. Prostase/KLK-L1 is a new member of the human kallikrein gene family, is expressed in prostate and breast tissues, and is hormonally regulated (1999), Cancer Res., 59, 4252-4256.
[Stephenson 1999] Stephenson, S.A.; Verity, K.; Ashworth, L.K.; Clements, J.A. Localization of a new prostate-specific antigen-related serine protease gene, KLK4, is evidence for an expanded human kallikrein gene family cluster on chromosome 19q13.3-13.4 (1999), J. Biol. Chem., 274, 23210-23214.
[Nelson 1999] Nelson, P.S.; Gan, L.; Ferguson, C.; Moss, P.; Gelinas, R.; Hood, L.; Wang, K. Molecular cloning and characterization of prostase, an androgen-regulated serine protease with prostate-restricted expression (1999), Proc. Natl. Acad. Sci. USA, 96, 3114-3119.
[Hu 2000] Hu, J.C.C.; Zhang, C.; Sun, X.; Yang, Y.; Cao, X.; Ryu, O.; Simmer, J.P. Characterization of the mouse and human PRSS17 genes, their relationship to other serine proteases, and the expression of PRSS17 in developing mouse incisors (2000), Gene, 251, 1-8.
[Takayama 2001] Takayama, T.K.; McMullen, B.A.; Nelson, P.S.; Matsumura, M.; Fujikawa, K. Characterization of hK4 (prostase), a prostate-specific serine protease: activation of the precursor of prostate specific antigen (pro-PSA) and single-chain urokinase-type plasminogen activator and degradation of prostatic acid phosphatase (2001), Biochemistry, 40, 15341-15348.
[Ryu 2002] Ryu, O.; Hu, J.C.; Yamakoshi, Y.; Villemain, J.L.; Cao, X.; Zhang, C.; Bartlett, J.D.; Simmer, J.P. Porcine kallikrein-4 activation, glycosylation, activity, and expression in prokaryotic and eukaryotic hosts (2002), Eur. J. Oral Sci., 110, 358-365.
[Prezas 2006] Prezas, P.; Arlt, M.J.; Viktorov, P.; Soosaipillai, A.; Holzscheiter, L.; Schmitt, M.; Talieri, M.; Diamandis, E.P.; Krueger, A.; Magdolen, V. Overexpression of the human tissue kallikrein genes KLK4, 5, 6, and 7 increases the malignant phenotype of ovarian cancer cells (2006), Biol. Chem., 387, 807-811.
[Davidson 2005] Davidson, B.; Xi, Z.; Klokk, T.I.; Trope, C.G.; D?rum, A.; Scheistr?en, M.; Saatcioglu, F. Kallikrein 4 expression is up-regulated in epithelial ovarian carcinoma cells in effusions (2005), Am. J. Clin. Pathol., 123, 360-368.
[Obiezu 2006] Obiezu, C.V.; Michael, I.P.; Levesque, M.A.; Diamandis, E.P. Human kallikrein 4: enzymatic activity, inhibition, and degradation of extracellular matrix proteins (2006), Biol. Chem., 387, 749-759.
[Xi 2004] Xi, Z.; Klokk, T.I.; Korkmaz, K.; Kurys, P.; Elbi, C.; Risberg, B.; Danielsen, H.; Loda, M.; Saatcioglu, F. Kallikrein 4 is a predominantly nuclear protein and is overexpressed in prostate cancer (2004), Cancer Res., 64, 2365-2370.
[Obiezu 2005] Obiezu, C.V.; Shan, S.J.; Soosaipillai, A.; Luo, L.Y.; Grass, L.; Sotiropoulou, G.; Petraki, C.D.; Papanastasiou, P.A.; Levesque, M.A.; Diamandis, E.P. Human kallikrein 4: quantitative study in tissues and evidence for its secretion into biological fluids (2005), Clin. Chem., 51, 1432-1442.
[Hart 2004] Hart, P.S.; Hart, T.C.; Michalec, M.D.; Ryu, O.H.; Simmons, D.; Hong, S.; Wright, J.T. Mutation in kallikrein 4 causes autosomal recessive hypomaturation amelogenesis imperfecta (2004), J. Med. Genet., 41, 545-549.
[Westermann 2008] Westermann, D.; Schultheiss, H.P.; Tschoepe, C. New perspective on the tissue kallikrein-kinin system in myocardial infarction: role of angiogenesis and cardiac regeneration (2008), Int. Immunopharmacol., 8, 148-154.
[Debela 2006a] Debela, M.; Magdolen, V.; Schechter, N.; Valachova, M.; Lottspeich, F.; Craik, C.S.; Choe, Y.; Bode, W.; Goettig, P. Specificity profiling of seven human tissue kallikreins reveals individual subsite preferences (2006), J. Biol. Chem., 281, 25678-25688.
[Debela 2006b] Debela, M.; Magdolen, V.; Grimminger, V.; Sommerhoff, C.; Messerschmidt, A.; Huber, R.; Friedrich, R.; Bode, W.; Goettig, P. Crystal structures of human tissue kallikrein 4: activity modulation by a specific zinc binding site (2006), J. Mol. Biol., 362, 1094-1107.
[Fernando 2006] Fernando, S.C.; Buck, J.S.; Ashworth, M.D.; Ross, J.W.; Geisert, R.D.; DeSilva, U. Porcine endometrial and conceptus tissue kallikrein 1, 4, 11, and 14 gene expression (2006), Reproduction, 132, 939-947.
[Klokk 2007] Klokk, T.I.; Kilander, A.; Xi, Z.; Waehre, H.; Risberg, B.; Danielsen, H.E.; Saatcioglu, F. Kallikrein 4 is a proliferative factor that is overexpressed in prostate cancer (2007), Cancer Res., 67, 5221-5230.
[Davidson 2007] Davidson, B.; Xi, Z.; Saatcioglu, F. Kallikrein 4 is expressed in malignant mesothelioma--further evidence for the histogenetic link between mesothelial and epithelial cells (2007), Diagn. Cytopathol., 35, 80-84.
[Wright 2006] Wright, J.T.; Daly, B.; Simmons, D.; Hong, S.; Hart, S.P.; Hart, T.C.; Atsawasuwan, P.; Yamauchi, M. Human enamel phenotype associated with amelogenesis imperfecta and a kallikrein-4 (g.2142G>A) proteinase mutation (2006), Eur. J. Oral Sci., 114 Suppl 1; 13-7, discussion 39-41, 379.
[Yamakoshi 2006] Yamakoshi, Y.; Hu, J.C.; Fukae, M.; Yamakoshi, F.; Simmer, J.P. How do enamelysin and kallikrein 4 process the 32-kDa enamelin? (2006), Eur. J. Oral Sci., 114 Suppl 1; 45-51; discussion 93-5, 379-80.
[Ramsay 2008] Ramsay, A.J.; Dong, Y.; Hunt, M.L.; Linn, M.; Samaratunga, H.; Clements, J.A.; Hooper, J.D. Kallikrein-related peptidase (KLK) 4 initiates intracellular signalling via protease-activated receptors (PARs). KLK4 and PAR-2 are co-expressed during prostate cancer progression (2008), J. Biol. Chem., 283, 12293-12304.
[Gao 2007] Gao, J.; Collard, R.L.; Bui, L.; Herington, A.C.; Nicol, D.L.; Clements, J.A. Kallikrein 4 is a potential mediator of cellular interactions between cancer cells and osteoblasts in metastatic prostate cancer (2007), Prostate, 67, 348-360.
[Debela 2008] Debela, M.; Beaufort, N.; Magdolen, V.; Schechter, N.M.; Craik, C.S.; Schmitt, M.; Bode, W.; Goettig, P. Structures and specificity of the human kallikrein-related peptidases KLK 4, 5, 6, and 7 (2008), Biol. Chem., 389, 623-632.
[Lu 2008] Lu, Y.; Papagerakis, P.; Yamakoshi, Y.; Hu, J.C.; Bartlett, J.D.; Simmer, J.P. Functions of KLK4 and MMP-20 in dental enamel formation (2008), Biol. Chem., 389, 695-700.
[Tye 2009] Tye, C.E.; Pham, C.T.; Simmer, J.P.; Bartlett, J.D. DPPI may activate KLK4 during enamel formation (2009), J. Dent. Res., 88, 323-327.
[Wang 2010] Wang, W.; Mize, G.J.; Zhang, X.; Takayama, T.K. Kallikrein-related peptidase-4 initiates tumor-stroma interactions in prostate cancer through protease-activated receptor-1 (2010), Int. J. Cancer, 126, 599-610.
[Avgeris 2011] Avgeris, M.; Stravodimos, K.; Scorilas, A. Kallikrein-related peptidase 4 gene (KLK4) in prostate tumors: quantitative expression analysis and evaluation of its clinical significance (2011), Prostate, 71, 1780-1789.
[Lisle 2015] Lisle, J.E.; Mertens-Walker, I.; Stephens, C.R.; Stansfield, S.H.; Clements, J.A.; Herington, A.C.; Stephenson, S.A. Murine, but not human, ephrin-B2 can be efficiently cleaved by the serine protease kallikrein-4: implications for xenograft models of human prostate cancer (2015), Exp. Cell Res., 333, 136-146.
[Mukai 2015] Mukai, S.; Yorita, K.; Yamasaki, K.; Nagai, T.; Kamibeppu, T.; Sugie, S.; Kida, K.; Onizuka, C.; Tsukino, H.; Kamimura, T.; Kamoto, T.; Kataoka, H. Expression of human kallikrein 1-related peptidase 4 (KLK4) and MET phosphorylation in prostate cancer tissue: immunohistochemical analysis (2015), Hum. Cell, 28, 133-142.
[Swedberg 2018] Swedberg, J.E.; Ghani, H.A.; Harris, J.M.; de Veer, S.J.; Craik, D.J. Potent, selective, and cell-penetrating inhibitors of kallikrein-related peptidase 4 based on the cyclic peptide MCoTI-II (2018), ACS Med. Chem. Lett., 9, 1258-1262 .
[Papagerakis 2015] Papagerakis, P.; Pannone, G.; Zheng, L.I.; Athanassiou-Papaefthymiou, M.; Yamakoshi, Y.; McGuff, H.S.; Shkeir, O.; Ghirtis, K.; Papagerakis, S. Clinical significance of kallikrein-related peptidase-4 in oral cancer (2015), Anticancer Res., 35, 1861-1866 .
[Perez 2017] Perez, V.; Mangum, J.; Hubbard, M. Direct evidence that KLK4 is a hydroxyapatite-binding protein (2017), Biochem. Biophys. Res. Commun., 495, 1896-1900 .
[Yang 2017] Yang, F.; Aubele, M.; Walch, A.; Gross, E.; Napieralski, R.; Zhao, S.; Ahmed, N.; Kiechle, M.; Reuning, U.; Dorn, J.; Sweep, F.; Magdolen, V.; Schmitt, M. Tissue kallikrein-related peptidase 4 (KLK4), a novel biomarker in triple-negative breast cancer (2017), Biol. Chem., 398, 1151-1164 .
[Fuhrman-Luck 2016] Fuhrman-Luck, R.A.; Stansfield, S.H.; Stephens, C.R.; Loessner, D.; Clements, J.A. Prostate cancer-associated kallikrein-related peptidase 4 activates matrix metalloproteinase-1 and thrombospondin-1 (2016), J. Proteome Res., 15, 2466-2478 .
[Vickers 2017] Vickers, A.; Vertosick, E.A.; Sjoberg, D.D.; Roobol, M.J.; Hamdy, F.; Neal, D.; Bjartell, A.; Hugosson, J.; Donovan, J.L.; Villers, A.; Zappala, S.; Lilja, H. Properties of the 4-kallikrein panel outside the diagnostic gray zone meta-analysis of patients with positive digital rectal examination or prostate specific antigen 10 ng/ml and above (2017), J. Urol., 197, 607-613 .